MNXR144597: 3-demethylubiquinone-9 3-o-methyltransferase

Reaction: S-adenosyl-L-homocysteine (MNXM1102167) + ubiquinone-2 (MNXM723089) = S-adenosyl-L-methionine (MNXM1363767) + 3-demethylubiquinol-8 (MNXM1363938)
Not balanced or not checked.
EC numbers: 2.1.1.64 (3-demethylubiquinol 3-O-methyltransferase)

The same reaction in each source database:
- ModelSEED rxn06942 (3-demethylubiquinone-9 3-o-methyltransferase): S-Adenosyl-L-methionine + 2-Octaprenyl-3-methyl-5-hydroxy-6-methoxy-1,4-benzoquinone = S-Adenosyl-homocysteine + Q
